A KEGG ortholog group

Functional classification
KEGG Orthology (KO) > Brite Hierarchies > Protein families: genetic information processing > Membrane trafficking
KEGG Orthology (KO) > Brite Hierarchies > Protein families: signaling and cellular processes > GTP-binding proteins
Membrane trafficking > Exocytosis > Small GTPases and associated proteins > Rab GTPases
GTP-binding proteins > Small (monomeric) G-proteins > Rab Family > Rab26/37

Name of this ortholog: Ras-related protein Rab-37
KEGG ortholog K07914
Symbol: RAB37

Genes in model organisms
Homo sapiens (human): RAB37
Mus musculus (house mouse): Rab37
Drosophila melanogaster (fruit fly): Rab26
Caenorhabditis elegans (nematode): rab-37
Rattus norvegicus (rat): Rab37
Danio rerio (zebrafish): 101885697, zgc:112183

References
Wu CY et al. Frequent down-regulation of hRAB37 in metastatic tumor by genetic and epigenetic mechanisms in lung cancer. Lung Cancer 63:360-7 (2009) doi:10.1016/j.lungcan.2008.06.014
